Organism: Homo sapiens
Source: HPA subcellular, additional location

Members (16):
1. ARMS2, ATP5MG, ATP5MGL, CAPN2, CATSPERG, CCDC181, COX6A1, COX6B1, GPIHBP1, LYZL4, MFF, MPC1, PFKM, RAB11FIP4, SLC9B1, WDR5

Category: Principal piece